# RBP-Jkappa-SHARP complex

Organism: Homo sapiens
Source: CORUM
Purification: electrophoretic mobility supershift assay
Reference: PMID 12374742

Subunits (2):
- RBPJ (recombination signal binding protein for immunoglobulin kappa J region): Recombining binding protein suppressor of hairless
- SPEN (spen family transcriptional repressor): Msx2-interacting protein

Functions: DNA binding; nucleus; Notch signaling pathway; negative regulation of DNA-templated transcription
